Bile acid biosynthesis in Arabidopsis thaliana
Subsystem of OptFlux repository model AraGEM, a genome-scale metabolic model of Arabidopsis thaliana. It holds 7 reactions and 12 genes.

reaction | equation | compartment | EC | gene rule | PMID
R03719_c: acetyl-CoA C-acyltransferase, putative / 3-ketoacyl-CoA thiolase, putative | CoA_c + 3alpha,7alpha,12alpha-Trihydroxy-5beta-24-oxocholestanoyl-CoA => Propanoyl-CoA + Choloyl-CoA | cytosol | 2.3.1.16 | PKT4 or PKT3 or KAT5 | -
R04546_c: acetyl-CoA C-acyltransferase, putative / 3-ketoacyl-CoA thiolase, putative | CoA_c + 3alpha,7alpha-Dihydroxy-5beta-cholestanoyl-CoA => Propanoyl-CoA + Chenodeoxycholoyl-CoA | cytosol | 2.3.1.16 | PKT4 or PKT3 or KAT5 | -
R04547_c: 3-oxo-5-alpha-steroid 4-dehydrogenase, putative / steroid 5-alpha-reductase, putative | 3alpha,7alpha-Dihydroxy-5beta-cholestanoyl-CoA + FAD => 3alpha,7alpha-Dihydroxy-5beta-cholest-24-enoyl-CoA + FADH2 | cytosol | 1.3.99.- | DET2 | -
R04592_c: 3-oxo-5-alpha-steroid 4-dehydrogenase, putative / steroid 5-alpha-reductase, putative | 3alpha,7alpha,12alpha-Trihydroxy-5beta-cholestanoyl-CoA + FAD => 3alpha,7alpha,12alpha-Trihydroxy-5beta-cholest-24-enoyl-CoA + FADH2 | cytosol | 1.3.99.- | DET2 | -
R04805_c: alcohol dehydrogenase, putative | 3alpha,7alpha,26-Trihydroxy-5beta-cholestane + NAD+ => 3alpha,7alpha-Dihydroxy-5beta-cholestan-26-al + NADH | cytosol | 1.1.1.284 | AT1G22430 or AT1G22440 or AT5G42250 or HOT5 | -
R04506_c: aldehyde dehydrogenase, mitochondrial (ALDH3) | 3alpha,7alpha-Dihydroxy-5beta-cholestan-26-al + NAD+ + H2O_c => 3alpha,7alpha-Dihydroxy-5beta-cholestanate + NADH + H+_c | cytosol | 1.2.1.3 | ALDH2B7 or ALDH7B4 or ALDH2B4 or ALDH3I1 | -
R04811_c: acetyl-CoA C-acyltransferase, putative / 3-ketoacyl-CoA thiolase, putative | CoA_c + 3alpha,7alpha-Dihydroxy-5beta-24-oxocholestanoyl-CoA => Propanoyl-CoA + Chenodeoxyglycocholoyl-CoA | cytosol | 2.3.1.16 | PKT4 or PKT3 or KAT5 | -

Genes: PKT4, PKT3, KAT5, ALDH2B7, ALDH7B4, ALDH2B4, ALDH3I1, DET2, AT1G22430, AT1G22440, AT5G42250, HOT5